MZB1
Organism: Homo sapiens
Identifier: Q8WU39
Protein name: Marginal zone B- and B1-cell-specific protein

Regulation collected from pathway and interaction resources:
- Signalling regulators without a cited paper, each activates MZB1: VIP [Wang]
- hsa-miR-185 targets the mRNA of MZB1 [miRTarBase; PMID 24014023]

Intercellular roles and location: ecm, extracellular, intracellular, secreted